MetaCyc pathway: salicortin biosynthesis

13 reactions in ModelSEED biochemistry, ordered through shared intermediates.

1. rxn01032 | Benzaldehyde:NAD+ oxidoreductase | H2O + NAD + Benzaldehyde => NADH + 2 H+ + Benzoate | EC 1.2.1.28, 1.2.1.29; dG'0 -8.2 +/- 0.4 kcal/mol (eQuilibrator)
2. rxn01035 | benzoate:CoA ligase (AMP-forming) | ATP + CoA + Benzoate <=> PPi + AMP + Benzoyl-CoA | EC 6.2.1.25; dG'0 -2.8 +/- 0.4 kcal/mol (eQuilibrator)
3. rxn16369 | benzoyl-CoA:benzyl alcohol O-benzoyltransferase | Benzoyl-CoA + Phenylcarbinol <=> CoA + Benzyl benzoate | EC 2.3.1.196; dG'0 -1.7 +/- 0.6 kcal/mol (eQuilibrator)
4. rxn21595 | RXN-11272.c | H2O + Benzyl benzoate => H+ + Benzoate + Phenylcarbinol | dG'0 -5.3 +/- 0.6 kcal/mol (eQuilibrator)
5. rxn01293 | Aromatic alcohol:NAD+ oxidoreductase | NAD + Phenylcarbinol <=> NADH + H+ + Benzaldehyde | EC 1.1.1.90; dG'0 2.4 +/- 1.1 kcal/mol (openTECR)
6. rxn22717 | RXN-12259.c | NADPH + 2 O2 + 2 H+ + Benzaldehyde => H2O + NADP + 6-hydroxy-2-cyclohexen-one-carboxylate
7. rxn22709 | RXN-12250.c | 2-cyclohexene-1-carboxylic acid, 1-hydroxy-6-oxo-, (2-hydroxyphenyl)methyl ester + Glucose => H2O + beta-D-glucopyranoside, 2-[[[(1-hydroxy-6-oxo-2-cyclohexen-1-yl)carbonyl]oxy]methyl]phenyl | dG'0 -13.9 +/- 0.4 kcal/mol (eQuilibrator)
8. rxn22710 | RXN-12251.c | O2 + benzyl-6-hydroxy-2-cyclohexene-on-oyl + Donor-H2 <=> H2O + Acceptor + 2-cyclohexene-1-carboxylic acid, 1-hydroxy-6-oxo-, (2-hydroxyphenyl)methyl ester
9. rxn37150 | RXN-12250.c.metaexp.GLC | beta-D-Glucose + 2-cyclohexene-1-carboxylic acid, 1-hydroxy-6-oxo-, (2-hydroxyphenyl)methyl ester => H2O + beta-D-glucopyranoside, 2-[[[(1-hydroxy-6-oxo-2-cyclohexen-1-yl)carbonyl]oxy]methyl]phenyl | dG'0 -13.9 +/- 0.4 kcal/mol (eQuilibrator)
10. rxn22712 | RXN-12253.c | H2O + benzyl-6-hydroxy-2-cyclohexene-on-oyl => H+ + Phenylcarbinol + 6-hydroxy-2-cyclohexen-one-carboxylate | EC 3.1.1.1, 4.2.1.-; dG'0 -5.3 +/- 0.6 kcal/mol (eQuilibrator)
11. rxn22714 | RXN-12255.c | Benzyl benzoate => benzyl-6-hydroxy-2-cyclohexene-on-oyl
12. rxn22716 | RXN-12257.c | NADPH + O2 + H+ + Benzoate => NADP + 6-hydroxy-2-cyclohexen-one-carboxylate | EC 1.14.13.-
13. rxn43228 | unnamed reaction | 2 NADPH + 2 O2 + H+ + Benzaldehyde => H2O + 2 NADP + 6-hydroxy-2-cyclohexen-one-carboxylate

Classes: Benzoate Biosynthesis; Aromatic Compound Biosynthesis

Contains: benzoate degradation II (aerobic and anaerobic)